Organism: Saccharomyces cerevisiae S288C
Source: CYC2008 curated catalogue

Subunits:
HRD1
HRD3

Method: Affinity Capture-MS
References: PMID 16873066

Complex: ubiquitin ligase ERAD-M complex